Pathway figure: Sensitisation of type 2 cancer cells towards DR-induced killing by synthetic IAP antagonists
Paper: Fas death receptor signalling: roles of Bid and XIAP. T Kaufmann, et al. Cell Death Differ. 2012 Jan;19(1):42-50. PMC3252833, Figure 3
Possible Homo sapiens genes, matched automatically to the figure's text: BID, CASP3, XIAP

Caption: Sensitisation of type 2 cancer cells towards DR-induced killing by synthetic IAP antagonists. (a) This image represents a type-2 cancer cell that, through overexpression of anti-apoptotic Bcl-2 proteins (e.g. Bcl-2 or Mcl-1) and/or XIAP, has become highly resistant towards FasL- or TRAIL-induced apoptosis. (b) Addition of an IAP-antagonistic small molecular Smac-mimetic, ideally an XIAP-selective inhibitor to minimise side effects, uncouples the DR-induced apoptotic pathway from its mandatory crosstalk to the mitochondrial apoptotic pathway, thereby sensitising the cancer cells towards FasL-, TRAIL- or TNF-induced killing. Combination therapy with additional standard chemotherapeutic drugs, or direct targeting of anti-apoptotic Bcl-2 proteins by BH3 mimetics, thereby triggering MOMP, might further sensitise the cancer cell to undergo apoptosis
